Pathway figure: Acute metabolic effects of AMPK activation
Paper: AMP-activated protein kinase: a target for drugs both ancient and modern. D. Grahame Hardie, et al. Chem Biol. 2012 Oct 26;19(10):1222-1236. PMC5722193, F2
Automatic matches of the figure's words to Homo sapiens gene names (unchecked): MTOR, TBC1D1, PFKFB2, TSC2, PFKFB3, CD36
Automatic matches of the figure's words to Mus musculus gene names (unchecked): Mtor, Tbc1d1, Pfkfb2, Tsc2, Pfkfb3, Cd36

Caption: Acute metabolic effects of AMPK activation. Upward/downward arrows indicate that the target protein (inner wheel) or pathway (outer wheel) are activated/inactivated. See text for numbering and key to acronyms. Green arrows on the “spokes” of the wheel indicate activation, red lines with a bar at the end indicate inhibition, while black arrows and “??” indicate that the direct target protein that explains the effect is not known.
